Type: protein
Organism: Homo sapiens

Curated causal relations that act on it:
- PAK6 (Serine/threonine-protein kinase PAK 6) up-regulates the quantity of [this protein] by phosphorylation at Thr107 (LGGVDKRtQFWLYFA).
  Evidence (PMID 32194820; Homo sapiens): In the present study, it was demonstrated that ANT2 was phosphorylated by PAK6 at T107. Moreover, PAK6 overexpression upregulated the protein expression of ANT2, while PAK6 knockdown led to opposing effects.

Regulated entity: SLC25A5
Identifier: P05141
Protein name: ADP/ATP translocase 2